Pathway figure: Apoptosis Induction, a Sharp Edge of Berberine to Exert Anti-Cancer Effects, Focus on Breast, Lung, and Liver Cancer
Paper: Apoptosis Induction, a Sharp Edge of Berberine to Exert Anti-Cancer Effects, Focus on Breast, Lung, and Liver Cancer. Yi Zhu, et al. Front Pharmacol. 2022;13:803717. PMC8830521, F4
Possible Homo sapiens genes, matched automatically to the figure's text: PTEN, MMP9, MMP2, STAT3, MTOR, NLRP3, IL1B, BAX, PCNA, RPL5
Possible Mus musculus genes, matched automatically to the figure's text: Pten, Mmp9, Mmp2, Stat3, Mtor, Nlrp3, Bax, Pcna, Rpl5, Hif1a

Caption: The pro-apoptotic mechanisms of BBR in breast cancer. BBR exerts anti-cancer effects by influencing breast cancer related pathways. BBR induces apoptosis through downregulating MTDH (). BBR actives the mitochondrial apoptotic pathway and upregulates AMPK to promote apoptosis (; ; ). Furthermore, BBR downregulates AKT/ERK pathway to induce cell cycle arrest and apoptosis (). BBR inhibits NLRP3 and NF-κB inflammasome pathway to suppress inflammation and EMT, thus inducing apoptosis (; ; ). The mechanism of BBR inhibiting cell proliferation, invasion and growth may be induced by EGFR/ERK and EGFR/AKT signaling pathways (; ). BBR affects certain protein expression and structure via VASP, and downregulates AP-1 and PCNA to inhibit cell proliferation and migration, which also decreases resistance to apoptosis (; ; ).
